Relations of Homo sapiens CFHR5 in Comparative Toxicogenomics Database, through Pathway Commons

CFHR5 is affected by 3,3',4,4',5-pentachlorobiphenyl [PMID 19692669]; O-methyleugenol [PMID 32234424]; aflatoxin B1 [PMID 27153756]; benzo[a]pyrene [PMID 27901495, 32234424]; cyclosporin A [PMID 27989131]; methotrexate [PMID 24449571]; paracetamol [PMID 29067470]; valproic acid [PMID 29154799].